Automatic matches of the figure's words to Homo sapiens gene names (unchecked): FADD, BID, XIAP, RIPK1

Caption: Schematic representation of TRAIL canonical signalling pro-apoptotic pathway. Illustration of the membrane-bound TRAIL, expressed by cytolytic immune cells such as NK cells inducing apoptosis in cancer cells. TRAIL binding to DR4 and/or DR5 agonist receptors, induce their aggregation and the recruitment of FADD and caspase-8/10 forming the DISC (death-inducing signalling complex), or complex I, which ultimately will lead to the activation of the effector caspases 3/6/7. Their activation by enzymatic cleavage is either triggered directly by the active caspase-8 or indirectly through caspase-8-mediated Bid cleavage. Bid cleavage allows Bax translocation to mitochondria and the release of cytochrome c, whose binding with Apaf-1, amplifies apoptosis-induced by TRAIL receptors (extrinsic pathway), through the formation of a soluble pro-apoptotic complex coined apoptosome, that allows activation of the initiator caspase-9. The active caspase-9 will in turn amplify the signal by cleaving and activating the effector caspases 3/6/7. The main inhibitors of this signalling pathway are represented in red, including the antagonist receptors (DcR1/2/3 and OPG) which compete for TRAIL binding or c-FLIP and XIAP the main caspase-8 and effector caspases inhibitor inhibitors, respectively. In addition, a schematic representation of the non-canonical signalling associated with complex I is shown, mainly describing potential activation of NF-κΒ pathway, which besides protecting the cells from TRAIL-induced apoptosis is involved in promoting TRAIL’s pro-tumoral activity. Main TRAIL-induced apoptosis inhibitors are shown in red
Paper: TNF-Related Apoptosis-Inducing Ligand: Non-Apoptotic Signalling. Abderrahmane Guerrache, et al. Cells. 2024 Mar;13(6). PMC10968836, F3
Pathway figure: TRAIL canonical signalling pro-apoptotic pathway
